Caption: Schematic representation of the differences between conservative and catabolic methionine metabolism in normal non-proliferating hepatocytes. In the presence of high methionine, quiescent (differentiated) hepatocytes rely primarily on methionine adenosyltransferase III (MATIII), which is activated by methionine, to generate SAMe and maintain methionine homeostasis. Excess SAMe is then converted to homocysteine, by the combined action of glycine N-methyltransferase (GNMT) and S-adenosylhomocysteine hydrolase, to avoid aberrant methylation reactions such as irregular methylation of histones and DNA. While GNMT is allosterically activated by SAMe, S-adenosylhomocysteine hydrolase is a reversible enzyme. Once formed, the excess homocysteine is used for the synthesis of cysteine and α-ketobutyrate as result of its transsulfuration (cycling homocysteine back to methionine is inhibited by SAMe). The transsulfuration pathway involves two enzymes that require pyridoxal phosphate as cofactor: cystathionine β-synthase (CBS), which is also allosterically activated by SAMe, and γ-cystathionase. Cysteine is then utilized for the synthesis of glutathione as well as other sulfur containing molecules such as taurine, while α-ketobutyrate is further metabolized in the mitochondria. We refer to this process as catabolic methionine metabolism. When methionine concentration is limiting MATI synthesizes most SAMe, which feeds the multiple methyl transferase (MTs) reactions required by the hepatic cells, to be then converted into homocysteine, and used primarily for the regeneration of methionine. This recycling of homocysteine when methionine is limiting allows normal methylation reactions to continue although results in reduced α-ketobutyrate and glutathione synthesis when compared with oxidative methionine metabolism. We refer to this process as conservative methionine metabolism.
Paper: The Hepatocarcinogenic Effect of Methionine and Choline Deficient Diets: an Adaptation to the Warburg Effect?. José M Mato, et al. Alcohol Clin Exp Res. ;35(5):811-814. PMC3083460, Figure 1
Pathway figure: Schematic representation of the differences between conservative and catabolic methionine metabolism in normal non-proliferating hepatocytes
